MGAT3 (Homo sapiens): relations recorded in Recon X
The pairs below are inferred automatically from reactions and complexes. Any citations are for those, not for the pair itself.

MGAT3 catalyses a step that follows the step catalysed by MGAT2 [PMID 12621063]; SLC35D2 [PMID 10393322, 12417419, 15082721, 15607426, 20395209].
MGAT3 catalyses a step that precedes the step catalysed by ENTPD4 [PMID 9556635, 10393803, 10858452].
MGAT3 controls consumption of UDP-N-acetyl-alpha-D-glucosamine(2-) [PMID 12417419, 20395209].
MGAT3 controls production of UDP(3-).